MNXR188273: Inosine transport in via proton symport

Reaction: PMF (MNXM01) [side 1] + inosine (MNXM1103335) [side 1] = PMF (MNXM01) [side 2] + inosine (MNXM1103335) [side 2]
Mass and charge balanced. Transport between compartments.
Compounds:
- PMF (MNXM01; mnx:PMF), H, charge 1, SMILES [H+]
- inosine (MNXM1103335; chebi:17596), C10H12N4O5, charge 0, SMILES OC[C@H]1O[C@@H](N2C=NC3=C2N=CN=C3O)[C@H](O)[C@@H]1O

The same reaction in each source database:
- BiGG INSt2 (Inosine transport in via proton symport): H+ [cytosol] + Inosine [cytosol] = H+ [extracellular] + Inosine [extracellular]
- BiGG INSt2pp (Inosine transport in via proton symport (periplasm)): H+ [cytosol] + Inosine [cytosol] = H+ [periplasm] + Inosine [periplasm]
- MetaCyc TRANS-RXN-108G (inosine:proton symport): H+ [outside] + inosine [outside] => H+ [inside] + inosine [inside]
- Rhea 29963: inosine(in) + H(+)(in) = inosine(out) + H(+)(out)
- ModelSEED rxn05316 (TRANS-RXNBWI-115572.ce.maizeexp.INOSINE_INOSINE; TRANS-RXN-108G.cp; Transport of inosine; inosine transport in via proton symport; inosine transport in via proton symport, reversible; inosine:proton symport; reversible): H+ [outside] + Inosine [outside] = H+ [inside] + Inosine [inside]
- ModelSEED rxn08753 (TRANS-RXN-108G.cp; Transport of inosine; inosine transport in via proton symport; inosine transport in via proton symport, reversible; inosine:proton symport; reversible): H+ [outside] + Inosine [outside] = H+ [inside] + Inosine [inside]
- VMH INSt2: h [extracellular] + Inosine [extracellular] => h [cytosol] + Inosine [cytosol]
- VMH INSt2i: h [extracellular] + Inosine [extracellular] => h [cytosol] + Inosine [cytosol]
- VMH INSt2ipp: h [periplasm] + Inosine [periplasm] => h [cytosol] + Inosine [cytosol]
- VMH INSt2pp: h [periplasm] + Inosine [periplasm] => h [cytosol] + Inosine [cytosol]
